# gga-miR-429-3p

Organism: Gallus gallus
Source: miRTarBase
Content: experimentally tested microRNA to target interactions; genes are those of the organism named

Repressed targets with strong evidence (1):
- LPIN1 (lipin 1): Luciferase reporter assay, Western blotting, qRT-PCR, Flow cytometry (site GGCCTATTTATATACAGTATTT); PMID 33425901
